AMP biosynthesis via salvage pathway in Nitrobacter hamburgensis (strain DSM 10229 / NCIMB 13809 / X14)

Class: Purine metabolism

Sub-pathway: AMP from ADP
Step 1 of 1: Adenylate kinase, gene adk (Nham_1566), UniProt Q1QN09, EC 2.7.4.3
  AMP + ATP = 2 ADP [RHEA:12973]
  Location: Cytoplasm
  Function: Catalyzes the reversible transfer of the terminal phosphate group between ATP and AMP. Plays an important role in cellular energy homeostasis and in adenine nucleotide metabolism.
  Evidence for the pathway: by sequence model

Sub-pathway: AMP from adenine
Step 1 of 1: Adenine phosphoribosyltransferase, gene apt (Nham_3237), UniProt Q1QIH5, EC 2.4.2.7
  AMP + diphosphate = 5-phospho-alpha-D-ribose 1-diphosphate + adenine [RHEA:16609]
  Location: Cytoplasm
  Function: Catalyzes a salvage reaction resulting in the formation of AMP, that is energically less costly than de novo synthesis.
  Evidence for the pathway: by sequence model
